MNXR192828: reaction in the MetaNetX namespace

Reaction: a [phospholipid]-elaidate (MNXM1134640) = a (9Z)-octadecenoyl-containing glycerolipid (MNXM65474)
Not balanced or not checked.
Compounds:
- a [phospholipid]-elaidate (MNXM1134640; metacycM:Phospholipid-elaidate), C18H33O*, charge 0, SMILES [*]C(=O)CCCCCCC/C=C/CCCCCCCC
- a (9Z)-octadecenoyl-containing glycerolipid (MNXM65474; chebi:88240), C18H33O*, charge 0, SMILES [*]C(=O)CCCCCCC/C=C\CCCCCCCC
EC numbers: 5.2.1.M1

The same reaction in each source database:
- MetaCyc RXN-21042: a [phospholipid]-oleate => a [phospholipid]-elaidate
